# The Uncharacterized Prokaryotic 5 TMS Protein-2 (UPP2) Family (TC 9.B.250)

Transporter Classification Database family. Class 9: Incompletely Characterized Transport Systems; subclass 9.B: Putative transport proteins. Superfamily: CAAX Superfamily.

The Uncharacterized Prokaryotic 5 TMS Protein-2 (UPP2) Family These proteins are of about 350 - 400 aas and have 5 TMSs in a 1 + 4 TMS arrangement. The family is quite large, and the members of the family are found largely in prokaryotes, both bacteria and archaea. Some members of the family may be endoproteases, and they may be related to the family of metalo-proteases with TC# 9.B.149.